Transcription factor: XPC (XPC complex subunit, DNA damage recognition and repair factor)
Species: Homo sapiens
Database: TRRUST v2
Content: regulatory links found by sentence-based text mining and checked by hand

Activated targets (1):
- KIN (Kin17 DNA and RNA binding protein): PMID 12525703

Repressed targets (2):
- CASP2 (caspase 2): PMID 22174370
- RNF111 (ring finger protein 111): PMID 23751493

Targets, direction not stated (1):
- CPD (carboxypeptidase D): PMID 12713809
